MNXR169111: reaction in the MetaNetX namespace

Reaction: N-acetylneuraminate (MNXM1106046) + a ganglioside GM1 (MNXM152663) = a ganglioside GD1b (MNXM152664) + H2O (WATER)
Mass and charge balanced.
Compounds:
- N-acetylneuraminate (MNXM1106046; chebi:35418), C11H18NO9, charge -1, SMILES CC(=O)N[C@H]1[C@H]([C@H](O)[C@H](O)CO)OC(O)(C(=O)[O-])C[C@@H]1O
- a ganglioside GM1 (MNXM152663; chebi:82639), C41H66N3O31*2, charge -1, SMILES [*]C(=O)N[C@@H](CO[C@@H]1O[C@H](CO)[C@@H](O[C@@H]2O[C@H](CO)[C@H](O[C@@H]3O[C@H](CO)[C@H](O)[C@H](O[C@@H]4O[C@H](CO)[C@H](O)[C@H](O)[C@H]4O)[C@H]3NC(C)=O)[C@H](O[C@]3(C(=O)[O-])C[C@H](O)[C@@H](NC(C)=O)[C@H]([C@H](O)[C@H](O)CO)O3)[C@H]2O)[C@H](O)[C@H]1O)[C@@H]([*])O
- a ganglioside GD1b (MNXM152664; chebi:82939), C52H82N4O39*2, charge -2, SMILES [*]C(=O)N[C@@H](CO[C@@H]1O[C@H](CO)[C@@H](O[C@@H]2O[C@H](CO)[C@H](O[C@@H]3O[C@H](CO)[C@H](O)[C@H](O[C@@H]4O[C@H](CO)[C@H](O)[C@H](O)[C@H]4O)[C@H]3NC(C)=O)[C@H](O[C@]3(C(=O)[O-])C[C@H](O)[C@@H](NC(C)=O)[C@H]([C@H](O)[C@@H](CO)O[C@]4(C(=O)[O-])C[C@H](O)[C@@H](NC(C)=O)[C@H]([C@H](O)[C@H](O)CO)O4)O3)[C@H]2O)[C@H](O)[C@H]1O)[C@@H]([*])O
- H2O (WATER; mnx:WATER), H2O, charge 0, SMILES [H]O[H]

The same reaction in each source database:
- Rhea 47876: a ganglioside GD1b + H2O = a ganglioside GM1 + N-acetylneuraminate
